Organism: Ophrys sphegodes (Early spider orchid) (Arachnites aranifera)

Member: Palmitoyl-[acyl-carrier-protein] 4-desaturase 1, chloroplastic, gene SAD1, UniProt E3PZS1, EC 1.14.19.11, 1.14.19.2
  hexadecanoyl-[ACP] + 2 reduced [2Fe-2S]-[ferredoxin] + O2 + 2 H(+) = (4Z)-hexadecenoyl-[ACP] + 2 oxidized [2Fe-2S]-[ferredoxin] + 2 H2O [RHEA:38043]
  octadecanoyl-[ACP] + 2 reduced [2Fe-2S]-[ferredoxin] + O2 + 2 H(+) = (9Z)-octadecenoyl-[ACP] + 2 oxidized [2Fe-2S]-[ferredoxin] + 2 H2O [RHEA:11776]
  Cofactors: Fe(2+)
  Location: Plastid, chloroplast stroma
Member: Palmitoyl-[acyl-carrier-protein] 4-desaturase 2, chloroplastic, gene SAD2, UniProt E3PZS2, EC 1.14.19.11, 1.14.19.2
  hexadecanoyl-[ACP] + 2 reduced [2Fe-2S]-[ferredoxin] + O2 + 2 H(+) = (4Z)-hexadecenoyl-[ACP] + 2 oxidized [2Fe-2S]-[ferredoxin] + 2 H2O [RHEA:38043] PMID:21436056
  octadecanoyl-[ACP] + 2 reduced [2Fe-2S]-[ferredoxin] + O2 + 2 H(+) = (9Z)-octadecenoyl-[ACP] + 2 oxidized [2Fe-2S]-[ferredoxin] + 2 H2O [RHEA:11776] PMID:21436056
  Cofactors: Fe(2+)
  Location: Plastid, chloroplast stroma
  Function: Converts stearoyl-ACP to oleoyl-ACP by introduction of a cis double bond between carbons 9 and 10 of the acyl chain. Converts palmitoyl-ACP to (4Z)-hexadec-4-enoyl-ACP by introduction of a cis double bond between carbons 4 and 5 of the acyl chain. Catalyzes the desaturation of saturated fatty acid 18:0 and 16:0 to generate 18:1 (delta-9) and 16:1 (delta-4) intermediates, expected to give rise to 9-alkenes and 12-alkenes, respectively.
Member: Palmitoyl-[acyl-carrier-protein] 4-desaturase 3, chloroplastic, gene SAD3, UniProt E3PZR9, EC 1.14.19.11
  hexadecanoyl-[ACP] + 2 reduced [2Fe-2S]-[ferredoxin] + O2 + 2 H(+) = (4Z)-hexadecenoyl-[ACP] + 2 oxidized [2Fe-2S]-[ferredoxin] + 2 H2O [RHEA:38043]
  Cofactors: Fe(2+)
  Location: Plastid, chloroplast stroma

Pathway: fatty acid metabolism (lipid metabolism) in Ophrys sphegodes (Early spider orchid) (Arachnites aranifera).
